Organism: Homo sapiens
Location: Cell membrane; Golgi apparatus membrane; Endosome membrane; Multi-pass membrane protein; Multi-pass membrane protein; Multi-pass membrane protein
General function: Involved in ion channel activity
Specific function: Proton-coupled chloride transporter. Functions as antiport system and exchanges chloride ions against protons. Important for normal acidification of the endosome lumen. May play an important role in renal tubular function.
Domains: CBS (PF00571), Voltage_CLC (PF00654)

Associated metabolites:
Chloride ion

Gene Ontology:
Biological process: excretion; endocytosis
Cellular component: endosome membrane; apical part of cell; integral to plasma membrane; Golgi membrane
Component: membrane; cell part
Function: transmembrane transporter activity; transporter activity; chloride channel activity; substrate-specific transmembrane transporter activity; ion transmembrane transporter activity; ion channel activity; anion channel activity; voltage-gated chloride channel activity
Molecular function: ATP binding; antiporter activity; voltage-gated chloride channel activity; chloride channel activity
Process: transmembrane transport; inorganic anion transport; anion transport; ion transport; transport; establishment of localization; chloride transport

References:
PMID 15489334, PMID 15772651, PMID 15489223, PMID 10198195, PMID 8575751, PMID 7874126, PMID 17195847, PMID 8559248, PMID 9187673, PMID 9259268, PMID 9062355, PMID 9602200, PMID 19019917

Protein: H(+)/Cl(-) exchange transporter 5 (gene CLCN5, UniProt P51795, HMDBP08187, locus Xp11.23-p11.22); also called Chloride channel protein 5, Chloride transporter ClC-5, ClC-5